# The Earthworm Coelomocyte MoS(2) Nanosheet Uptake (MoS(2)NSU) Family (TC 9.C.22)

Transporter Classification Database family. Class 9: Incompletely Characterized Transport Systems; subclass 9.C: Functionally characterized transporters lacking identified sequences.

The Earthworm Coelomocyte MoS(2) Nanosheets Uptake (MoS(2)NSU) Family Fully understanding the cellular uptake and intracellular localization of MoS(2) nanosheets (NSMoS(2)) is a prerequisite for their safe applications. Sun et al. 2023 characterized the uptake profile of NSMoS(2) by functional coelomocytes of the earthworm Eisenia fetida. Considering that vacancy engineering is widely applied to enhance NSMoS(2) performance, they assessed the potential role of such atomic vacancies in regulating cellular uptake processes. Coelomocyte internalization and lysosomal accumulation of NSMoS(2) were tracked by fluorescent labeling imaging. Cellular uptake inhibitors, proteomics, and transcriptomics helped to mechanistically distinguish vacancy-mediated endocytosis pathways. Specifically, Mo ions activated transmembrane transporter and ion-binding pathways, entering the coelomocyte through assisted diffusion. Unlike molybdate, pristine NSMoS(2) (P-NSMoS(2)) induced protein polymerization and upregulated gene expression related to actin filament binding, which phenotypically initiated actin-mediated endocytosis. Conversely, vacancy-rich NSMoS(2) (V-NSMoS(2)) was internalized by coelomocytes through a vesicle-mediated and energy- dependent pathway. Mechanistically, atomic vacancies inhibited mitochondrial transport gene expression and likely induced membrane stress, significantly enhancing endocytosis (20.3%, p < 0.001). Molecular dynamics modeling revealed structural and conformational damage of cytoskeletal proteins caused by P-NSMoS(2), as well as the rapid response of transport protein to V-NSMoS(2). Thus, earthworm functional coelomocytes can accumulate NSMoS(2) and directly mediate cytotoxicity, and atomic vacancies can alter the endocytic pathway while enhancing cellular uptake by reprogramming protein responses and gene expression patterns. This study provides a mechanistic understanding of the ecological risks of NSMoS(2) (Sun et al. 2023).